Mmp14 (MGI:MGI:101900)
Organism: Mus musculus
Type: Gene Ontology causal activity model

Annotated activities:
- Mmp14 acts causally upstream of or within bone development (results in development of cranium) [genetic interaction: PMID 18022611]
- Mmp14 acts causally upstream of or within embryonic cranial skeleton morphogenesis [genetic interaction: PMID 18022611]
- Mmp14 acts causally upstream of or within craniofacial suture morphogenesis [genetic interaction: PMID 18022611]
- Mmp14 acts causally upstream of or within bone development (results in development of palatine bone) [genetic interaction: PMID 18022611]
- Mmp14 acts causally upstream of or within cell migration [mutant phenotype: PMID 15572153]
- Mmp14 acts causally upstream of or within endochondral ossification [genetic interaction: PMID 18022611]
- Mmp14 acts causally upstream of or within branching morphogenesis of an epithelial tube [mutant phenotype: PMID 15572153]
- Mmp14 acts causally upstream of or within ossification [genetic interaction: PMID 18022611]
- Mmp14 acts causally upstream of or within chondrocyte proliferation [genetic interaction: PMID 18022611]
- Mmp14 acts causally upstream of or within lung development [mutant phenotype: PMID 15572153]
- Mmp14 acts causally upstream of or within zymogen activation [mutant phenotype: PMID 15572153]
- Mmp14 acts causally upstream of or within head development [mutant phenotype: PMID 26234751]
- Mmp14 acts causally upstream of or within collagen catabolic process [genetic interaction: PMID 18022611]
- Mmp14 acts causally upstream of or within bone development (results in development of compact bone) [genetic interaction: PMID 18022611]